A drug

Properties:
* Formula: C6396H9892N1708O2008S42
* Exact mass: 144099.2712
* Mol weight: 144188.02
* Type: Peptide Monoclonal antibody
* Sequence: (Heavy chain) EVQLVESGGG LVKPGGSLRL SCAASGFTFS SHSMNWVRQA PGKGLEWVSA ISSSSSYIYY ADSVKGRFTI SRDNAKNSLY LQMNSLRAED TAVYYCAREE WGLPFDYWGQ GTLVTVSSAS TKGPSVFPLA PSSKSTSGGT AALGCLVKDY FPEPVTVSWN SGALTSGVHT FPAVLQSSGL YSLSSVVTVP SSSLGTQTYI CNVNHKPSNT KVDKRVEPKS CDKTHTCPPC PAPEAEGAPS VFLFPPKPKD TLMISRTPEV TCVVVDVSHE DPEVKFNWYV DGVEVHNAKT KPREEQYNST YRVVSVLTVL HQDWLNGKEY KCKVSNKALP APIEKTISKA KGQPREPQVY TLPPSREEMT KNQVSLTCLV KGFYPSDIAV EWESNGQPEN NYKTTPPVLD SDGSFFLYSK LTVDKSRWQQ GNVFSCSVMH EALHNHYTQK SLSLSPG (Light chain) AIQLTQSPSS LSASVGDRVT ITCRASQGIS SALAWYQQKP GKAPKLLIYD ASSLKSGVPS RFSGSGSGTD FTLTISSLQP EDFATYYCQQ FNSYPLTFGQ GTRLEIKRTV AAPSVFIFPP SDEQLKSGTA SVVCLLNNFY PREAKVQWKV DNALQSGNSQ ESVTEQDSKD STYSLSSTLT LSKADYEKHK VYACEVTHQG LSSPVTKSFN RGEC (Disulfide birdge: H22-H96, H145-H201, H221-L214, H227-H'227, H230-H'230, H262-H322, H368-H426, H'22-H'96, H'145-H'201, H'221-L'214, H'262-H'322, H'368-H'426, L23-L88, L134-L194, L'23-L'88, L'134-L'194)

Efficacy:
* Antineoplastic, Immune checkpoint inhibitor, Anti-KLRC1 antibody

Targets:
* KLRC1 (NKG2A)

Pathways of the targets:
* Antigen processing and presentation (hsa04612)
* Natural killer cell mediated cytotoxicity (hsa04650)

Class:
* Antineoplastic
* DG02938  Immune checkpoint inhibitor

The drug described above: Zimistobart
KEGG drug D12893

Classification:
* Drug groups > Antineoplastic > DG02938  Immune checkpoint inhibitor
* Target-based classification of drugs > Signaling molecules and receptors > Pattern recognition receptors > C-type lectin receptors > KLRC1 (NKG2A)

Cross-references:
* CAS: 2829290-06-2
* PubChem: 497621306
* » Japanese version   » Back
